succinylglutamate desuccinylase (Succinylglutamate desuccinylase, astE, UniProt P76215)

Organism: Escherichia coli K-12
EC: 3.5.1.96

Function:
Involved in hydrolase activity, acting on ester bonds. Transforms N(2)-succinylglutamate into succinate and glutamate.

Reactions catalysed:
 N2-succinylglutamate + Water => L-Glutamic acid + Succinic acid